Curated chemical-gene interactions, Comparative Toxicogenomics Database
Organism: Salvelinus alpinus

The compound binds to protein:
- SHBG (PMID 15556074)

Interactions in context:
- the compound inhibits the reaction [Estradiol binds to SHBG protein] (PMID 15556074)

Compound: Genistein (MeSH D019833)
